LSM4 (SGD:S000000914)
GO-CAM causal activity model. Organism: Saccharomyces cerevisiae S288C.

Annotated activities:
- LSM4 has U6 snRNA binding [PMID 10369684]
- LSM4 acts in mRNA splicing, via spliceosome [PMID 10428970]
- LSM4 acts in P-body assembly [PMID 17984320]
- LSM4 acts in P-body assembly (part of cellular response to glucose starvation) [PMID 18981231]
Other statements:
- LSM4 (located in P-body) [PMID 18611963]
- LSM4 (located in cytoplasm) [PMID 22842922]
- LSM4 (located in nucleolus) [PMID 15075370]
- LSM4 (located in nucleus) [PMID 22842922]
- LSM4 (part of Lsm1-7-Pat1 complex) [PMID 24139796]
- LSM4 (part of U4/U6 x U5 tri-snRNP complex) [PMID 10449419]
- LSM4 (part of U6 snRNP) [PMID 11720284]
- LSM4 (part of sno(s)RNA-containing ribonucleoprotein complex) [PMID 15075370]